Candidate Homo sapiens genes, from OCR of the figure and alias matching: ZHX2, ARAF, BRAF, RAF1, KRAS, HRAS, NRAS, MTG1, MMUT, KSR1, MAP2K7, MAP2K1, MAP2K2, EPHB2, MAPK1, MAPK3

Caption: Schematic model illustrating MAPK signaling mechanisms in BRAF Class II & III mutant exarafenib-resistant cells under different treatment conditions. Column 1 (Pretreatment baseline/drug-free): Resistant cells exhibit high MAPK signaling through conventional oncogenic-BRAF-dependent pathway. Column 2 (Exarafenib treatment): Resistant cells maintain sustained MAPK activation through an alternative ARAF-dependent pathway. RTK activation enhances RAS-GTP loading, which facilitates formation of an ARAF–KSR1 complex stabilized by exarafenib. This emergent complex provides a bypass route for pathway reactivation under drug pressure. Column 3 (Exarafenib + MEKi combination): Combination therapy with MEK inhibitor (MEKi) effectively suppresses the reactivated MAPK pathway by targeting downstream signaling, resulting in improved pathway suppression. Black arrows indicate active signaling pathways; gray arrows indicate suppressed pathways. Exa exarafenib
Paper: Pan-RAF inhibitor exarafenib targets BRAF class II/III NSCLC and reveals ARAF-KSR1 resistance and combination strategies. Tadashi Manabe, et al. Nat Commun. 2026;17(NA). PMC12992618, F8
Pathway figure: Adaptive resistance mechanism involving RAS-ARAF-KSR1 signaling axis in BRAF-mutant NSCLC
